Chorionic Gonadotropin
Homo sapiens, Comparative Toxicogenomics Database, MeSH D006063

Chorionic Gonadotropin results in increased expression of mRNA:
- EREG, PGR (PMID 26923738)

Chorionic Gonadotropin results in increased expression of protein:
- AFP (PMID 18497072)

Interactions in context:
- [Gonadotropins, Equine co-treated with Chorionic Gonadotropin] results in increased expression of CYP17A1 mRNA (PMID 28648634)
- Atrazine inhibits the reaction [Chorionic Gonadotropin results in increased expression of EREG mRNA] (PMID 26923738)
- bisphenol A promotes the reaction [[Gonadotropins, Equine co-treated with Chorionic Gonadotropin] results in increased expression of FSHR mRNA] (PMID 28648634)
- [Gonadotropins, Equine co-treated with Chorionic Gonadotropin] results in increased expression of FSHR mRNA (PMID 28648634)
- bisphenol A inhibits the reaction [[Gonadotropins, Equine co-treated with Chorionic Gonadotropin] results in increased expression of LHCGR mRNA] (PMID 28648634)
- [Gonadotropins, Equine co-treated with Chorionic Gonadotropin] results in increased expression of LHCGR mRNA (PMID 28648634)
- Atrazine inhibits the reaction [Chorionic Gonadotropin results in increased expression of PGR mRNA] (PMID 26923738)

Effects on cell and tissue processes:
- [Gonadotropins, Equine co-treated with Chorionic Gonadotropin co-treated with bisphenol A] results in increased ovarian follicle atresia, in Ovary (PMID 28648634)
- [Gonadotropins, Equine co-treated with Chorionic Gonadotropin co-treated with bisphenol A] results in increased positive regulation of estradiol secretion, in Serum (PMID 28648634)
- Atrazine inhibits the reaction [Chorionic Gonadotropin results in increased positive regulation of ovulation], in Ovary (PMID 26923738)
- Chorionic Gonadotropin results in increased positive regulation of ovulation, in Ovary (PMID 26923738)
